Pathway figure: Pathways affected in monogenic hypertensive disease
Paper: Genes for blood pressure: an opportunity to understand hypertension. Georg B. Ehret, et al. Eur Heart J. 2013 Apr 1;34(13):951-961. PMC3612776, F1
Automatic matches of the figure's words to Homo sapiens gene names (unchecked): DCT, WNK1, WNK2, KLHL3, CUL3, CYP11B1, NR3C2

Caption: Pathways affected in monogenic hypertensive disease. The location of the mutated gene products in monogenic hypertensive syndromes is shown in the context of their pathway. Two groups of pathways are affected, pathways affecting the kidney (A) and pathways affecting steroid metabolism and the mineralocorticoid receptor (B). A selection of important structures (ion channels, etc.) or enzymes are labelled in grey. Proteins mutated in monogenic HTN syndromes are marked by a red star. TAL, thick ascending limb of the loop of Henle; DCT, distal-convoluted tubule; CD, collecting duct.
